Reaction: propane-1,3-diamine (MNXM350) [side 1] = propane-1,3-diamine (MNXM350) [side 2]
Mass and charge balanced. Transport between compartments.
Compounds:
- propane-1,3-diamine (MNXM350; chebi:57484), C3H12N2, charge 2, SMILES [NH3+]CCC[NH3+]

The same reaction in each source database:
- BiGG: 1 3 Diaminopropane C3H12N2 [extracellular] = 1 3 Diaminopropane C3H12N2 [cytosol]
- BiGG: 1 3 Diaminopropane C3H12N2 [periplasm] = 1 3 Diaminopropane C3H12N2 [extracellular]
- BiGG: 1 3 Diaminopropane C3H12N2 [model boundary] = 1 3 Diaminopropane C3H12N2 [extracellular]
- VMH: trimethylenediaminium [cytosol] => trimethylenediaminium [extracellular]

Names: Facilitated Diffusion Through Uniport Octs Transporters into Extracellular Space; 1 3 Diaminopropane transport via diffusion extracellular to periplasm; Exchange of Trimethylenediaminium

Source identifiers: BiGG 13DAMPPte, BiGG 13DAMPPtex, BiGG EX_13dampp_e, VMH 13DAMPPte
MetaNetX MNXR156291
